MNXR102150: 3-oxoacid CoA-transferase (Succinyl-CoA: 4-hydroxybutanoate)

Reaction: succinyl-CoA (MNXM1104774) + (2S)-3-sulfopropanediol (MNXM13761) = 4-hydroxybutanoyl-CoA (MNXM2334) + succinate (MNXM25)
Not balanced or not checked.

The same reaction in each source database:
- BiGG OCOAT3r (3-oxoacid CoA-transferase (Succinyl-CoA: 4-hydroxybutanoate)): Succinate + 4-Hydroxybutanoyl-CoA = Gamma-hydroxybutyrate + Succinyl-CoA
